Serotonin transporter activity
Homo sapiens pathway, WikiPathways WP1455
Classified as: serotonin signaling pathway; neuron

Serotonin is a monoamine neurotransmitter. Biochemically derived from tryptophan, serotonin is primarily found in the gastrointestinal tract (GI tract), blood platelets, and the central nervous system (CNS) of animals, including humans. It is popularly thought to be a contributor to feelings of well-being and happiness. This pathway summarizes the role of the antidepressant-sensitive serotonin (5-HT) transporter SERT (encoded by the SLC6A4 gene).

Interactions (the order is not curated; it follows the arrows of the diagram):
1. L-Tryptophan -> Serotonin (this step inhibits TPH2)
2. Serotonin binds SLC6A4
3. SLC6A4 is linked to SCAMP2
4. SLC6A4 is linked to Syntaxin 1A (STX1A)
5. SLC6A4 is linked to ITGB3 (PMID 18317590)
6. SLC6A4 is linked to PP2A (PPP2CB)
7. Citalopram -| SLC6A4
8. nNOS (NOS1) is linked to SLC6A4 (PMID 17452640)
9. IL1B binds IL1R1
10. Hic-5 (TGFB1I1) is linked to SLC6A4 (PMID 16803896)

Also drawn, without a connecting line: MAOA

Genes and proteins (11): SCAMP2, TGFB1I1, SLC6A4, ITGB3, IL1B, PPP2CB, STX1A, MAOA, NOS1, TPH2, IL1R1

Metabolites: Serotonin, L-Tryptophan, Citalopram

References:
- Carneiro AM et al. (2006) Serotonin-, protein kinase C-, and Hic-5-associated redistribution of the platelet serotonin transporter. J Biol Chem. PMID 16803896
- Carneiro AM et al. (2008) Interactions between integrin alphaIIbbeta3 and the serotonin transporter regulate serotonin transport and platelet aggregation in mice and humans. J Clin Invest. PMID 18317590
- Chanrion B et al. (2007) Physical interaction between the serotonin transporter and neuronal nitric oxide synthase underlies reciprocal modulation of their activity. Proc Natl Acad Sci U S A. PMID 17452640